Approved and under investigation production pathway for the synthesis of biofuel ()
A review on the production of renewable aviation fuels from the gasification of biomass and residual wastes. M. Shahabuddin, et al. Bioresour Technol. 2020 Sep;312:123596-123596. PMC7255753, F1
